Hedgehog Pathway Inhibitors: A New Therapeutic Class for the Treatment of Acute Myeloid Leukemia
Hedgehog Pathway Inhibitors: A New Therapeutic Class for the Treatment of Acute Myeloid Leukemia. Catriona Jamieson, et al. Blood Cancer Discov. 2020 Sep;1(2):134-145. PMC8447269, F1

Simplified overview of the Hh signaling pathway in the (A) inactive state and (B) active state. A, In the absence of ligand, PTCH1 prevents SMO from interacting with the SUFU-GLI complex within the cytoplasm. B, Upon ligand binding, PTCH1 dissociates from SMO, leading to SMO accumulation at the primary cilium. SMO accumulation results in the stabilization and activation of GLI TFs, which then translocate to the nucleus and activate or repress transcription. Abbreviations: βA2, beta-arrestin 2; CK, casein kinase; DHh, Desert Hedgehog; GLI, glioma-associated oncogene homolog; GRK2, G-protein-coupled receptor kinase 2; GSK3, glycogen synthase kinase 3; Hh, Hedgehog; IHh, Indian Hedgehog; PKA, protein kinase A; PTCH1, Patched-1; SHh, Sonic Hedgehog; SMO, Smoothened; SUFU, suppressor of fused; TF, transcription factor.

Possible Homo sapiens genes, matched automatically to the figure's text: SMO, IHH, SHH, DHH, PTCH1, GRK2, SUFU
